Automatic matches of the figure's words to Homo sapiens gene names (unchecked): PLD3, PC, LIPE, MAG, MGAT2, MGAT1, LPA, LIPA, ABHD5, DGAT1

Caption: Affymetrix-based analysis detected transcriptional signatures for both DAG and TAG accumulation. Up and down modulations observed between L. am hosting and control DLs are indicated in red and green respectively, for the three pathways leading to DAG/TAG accumulation. Panel A: Different pathways leading to DAG accumulation. A1. Transcriptional signatures accounting for the phosphatidylcholine pathway PC: Phosphatidylcholine, pparγ: peroxysome proliferator-activated receptorγ, pld3: phospholipase D3, ppab2b: phosphatidic acid phosphatase type 2B. A2. Monoacylglycerol pathway MAG: monoacylglycerol, DAG: diacylglycerol, mgat1 and 2: monoacylglycerol O-acetyl transferases 1 and 2. A3. Sn -glycerol-3P pathway G3P: glycerol-3-phosphate, DHA: dihydroxyacetone-phosphate, LPA: Lysophosphatidic Acid, PA: Phosphatidic Acid, sreb: sterol regulatory element binding protein, nf-y: nuclear factor-Y; gpat: glycerol-3-phosphate acyltransferase, pla1: phospholipase A1, pla2: phospholipase A2, pld: phospholipase D, agpat: 1-acyl-glycerol-3-phosphate acyltransferase, dgk: diacylglycerol kinase, lpin 1: lipin-1, lpin2: lipin-2. Panel B: DAG to TAG conversion. abhd5: α/β hydrolase domain-containing protein 5, atgl: adipose triglyceride lipase, dgat1: acyl CoA:diacylglycerol acyltransferase 1, dgat2: acyl CoA:diacylglycerol acyltransferase 2, dgat2L3: diacylglycerol O-acyltransferase 2-like 3, adrp: adipose differentiation related protein, lipa: lysosomal acid lipase A.
Paper: Reprogramming Neutral Lipid Metabolism in Mouse Dendritic Leucocytes Hosting Live Leishmania amazonensis Amastigotes. Hervé Lecoeur, et al. PLoS Negl Trop Dis. 2013 Jun;7(6):e2276. PMC3681733, F2
Pathway figure: Reprogramming Neutral Lipid Metabolism in Mouse Dendritic Leucocytes Hosting Live Leishmania amazonensis Amastigotes.
